# LexA regulon

Organism: Shewanella oneidensis MR-1
Source: RegPrecise 3
Regulator type: Transcription factor
Regulation mode: repressor
Size: 16 genes in 10 operons
Method: comparative genomics reconstruction; positions are relative to the first gene's start codon

Regulated operons:
Operon umuD-umuC
  Site: AACTGTATATTTATACAGTT at -32 (score 5.6)
  umuD (SO_A0013): DNA polymerase V, subunit UmuD
  umuC (SO_A0012): DNA polymerase V, subunit UmuC
Operon recA-recX
  Site: TACTGTATGATTGTACAGTA at -127 (score 5.6)
  recA (SO_3430): Recombinase A
  recX (SO_3429): Regulatory protein RecX
Operon lexA-sulA
  Sites: TACTGTATATACTAACAGTA at -45 (score 5.9); AACTGTATAGAAAAACAGGA at -26 (score 5)
  lexA (SO_4603): SOS-response repressor and protease LexA (EC 3.4.21.88)
  sulA (SO_4604): Cell division inhibitor sulA
Operon recN
  Sites: TACTGTATATAAAATCAGTA at -72 (score 5.8); TACTGTTTATCAATACAGTG at -50 (score 5.6)
  recN (SO_3462): DNA repair protein RecN
Operon topB
  Site: TACTGTAATTATATCCAGTA at -32 (score 5.7)
  topB (SO_3061): DNA topoisomerase III (EC 5.99.1.2)
Operon dinG-SO1818-SO1817
  Site: CACTGTTATTATGTACAGCA at -43 (score 5.4)
  dinG (SO_1819): ATP-dependent helicase DinG/Rad3
  SO1818 (SO_1818): protein of unknown function DUF81
  SO1817 (SO_1817): Primosomal replication protein N prime-like protein
Operon yebG-yebR
  Site: TACTGTATATAAAAACAGTG at -31 (score 6)
  yebG (SO_2604): SOS regulon DNA damage-inducible protein
  yebR (SO_2603): COG1956, GAF domain-containing protein
Operon dinB
  Site: AACTGTTTTTATATACAGTA at -44 (score 5.9)
  dinB (SO_1114): DNA polymerase IV (EC 2.7.7.7)
Operon recG
  Site: ATATGTATAAATTCACAGTG at -45 (score 4.3)
  recG (SO_4364): ATP-dependent DNA helicase RecG (EC 3.6.1.-)
Operon xerD
  Site: TACTGTATAAAATTACAGCG at -39 (score 5.5)
  xerD (SO_2037): Site-specific recombinase XerD

Biological process: SOS response
Effector: DNA damage
Regulator family: LexA
Regulator locus tag: SO_4603
Regulog: LexA - Shewanellaceae
